Deoxyribose-phosphate aldolase (gene DEOC, UniProt Q89ZF2, HMDBP12289); also called DERA, 2-deoxy-D-ribose 5-phosphate aldolase, Phosphodeoxyriboaldolase, Deoxyriboaldolase

Organism: Bacteroides thetaiotaomicron VPI-5482
EC: 4.1.2.4
Specific function: Catalyzes a reversible aldol reaction between acetaldehyde and D-glyceraldehyde 3-phosphate to generate 2-deoxy-D-ribose 5-phosphate.
Domains: DeoC (PF01791)

Associated metabolites
2-Deoxy-D-ribose

Pathways
2-deoxy-D-ribose 1-phosphate degradation; pentose phosphate pathway

Gene Ontology
Biological process: carbohydrate catabolic process; deoxyribonucleotide catabolic process; deoxyribose phosphate catabolic process
Cellular component: cytoplasm
Molecular function: deoxyribose-phosphate aldolase activity

References
PMID 12663928